EC 1.14.15.9: spheroidene monooxygenase (BRENDA)
Reaction: 2,2-dihydroxyspheroidene = spheroiden-2-one + H2O
Class: Oxidoreductases > Acting on paired donors, with incorporation or reduction of molecular oxygen > With reduced iron-sulfur protein as one donor, and incorporation of one atom of oxygen into the other donor
Synonyms: acyclic carotenoid 2-ketolase, CrtA
KEGG pathways: Biosynthesis of secondary metabolites; Carotenoid biosynthesis
MetaCyc pathways: spheroidene and spheroidenone biosynthesis; spirilloxanthin and 2,2'-diketo-spirilloxanthin biosynthesis

Protein in Rubrivivax gelatinosus: studied in [Pinta 2003, Gerjets 2008]
Substrates and products in Rubrivivax gelatinosus: spheroidene + reduced ferredoxin + O2 -> spheroidenone + oxidized ferredoxin + H2O [Pinta 2003]; spirilloxanthin + 2 reduced ferredoxin + 2 O2 -> 2,2'-dioxosprilloxanthin + 2 oxidized ferredoxin + 2 H2O [Pinta 2003]; spirilloxanthin + reduced ferredoxin + O2 -> 2-oxospirilloxanthin + oxidized ferredoxin + H2O [Pinta 2003]; 1'-hydroxy-1-demethylspheroidene + reduced ferredoxin + O2 -> 1'-hydroxy-1-demethylspheroiden-2-one + oxidized ferredoxin + H2O (conversion rate: 37%) [Gerjets 2008]; 1'-hydroxyspheroidene + reduced ferredoxin + O2 -> 1'-hydroxyspheroiden-2-one + oxidized ferredoxin + H2O (conversion rate: 76%) [Gerjets 2008]; 1,1'-dihydroxy-3,4-didehydrolycopene + 2 reduced ferredoxin + 2 O2 -> 2,2'-dioxo-1,1'-dihydroxy-3,4-didehydrolycopene + 2 oxidized ferredoxin + 2 H2O [Gerjets 2008]; 1-hydroxy-3,4-didehydrolycopene + reduced ferredoxin + O2 -> 2-oxo-1-hydroxy-3,4-didehydrolycopene + oxidized ferredoxin + H2O [Gerjets 2008]; 2-hydroxyspheroidene + reduced ferredoxin + O2 -> spheroiden-2-one + oxidized ferredoxin + H2O [Gerjets 2008]; spheroidene + reduced ferredoxin + O2 -> spheroiden-2-one + oxidized ferredoxin + H2O (conversion rate: 68%) [Gerjets 2008]; spirilloxanthin + 2 reduced ferredoxin + 2 O2 -> 2,2'-dioxosprilloxanthin + 2 oxidized ferredoxin + 2 H2O (conversion rate: 43%) [Gerjets 2008]; spirilloxanthin + reduced ferredoxin + O2 -> 2-oxospirilloxanthin + oxidized ferredoxin + H2O (conversion rate: 59%) [Gerjets 2008]
KM in Rubrivivax gelatinosus: 0.007 mM for spheroidene (pH 7.8, 28°C) [Gerjets 2008]; 0.009 mM for spirilloxanthin (pH 7.8, 28°C, formation of 2,2'-dioxospririlloxanthin) [Gerjets 2008]; 0.0155 mM for 1'-hydroxyspheroidene (pH 7.8, 28°C) [Gerjets 2008]; 0.0181 mM for spirilloxanthin (pH 7.8, 28°C, formation of 2-oxospririlloxanthin) [Gerjets 2008]
Function in Rubrivivax gelatinosus: malfunction (the combined manipulation of crtF and crtA allows new carotenoids to be produced and broadenes the diversity of structurally different carotenoids synthesized by Rubriovivax gelatinosus) [Pinta 2003]; physiological function (the enzyme is involved in spheroidene biosynthesis pathway and spirilloxanthin biosynthesis pathway. Methylated carotenoids, such as spheroidene and spirilloxanthin, function as accessory pigments in the light-harvesting and reaction-center complexes of purple bacteria) [Pinta 2003]
pH optimum in Rubrivivax gelatinosus: 7.8 (assay at) [Gerjets 2008]
Temperature optimum in Rubrivivax gelatinosus: 28 °C (assay at) [Gerjets 2008]
Cloning in Rubrivivax gelatinosus: expression in Escherichia coli [Gerjets 2008]
Names used in Rubrivivax gelatinosus: CrtA [Pinta 2003, Gerjets 2008]; acyclic carotenoid 2-ketolase [Gerjets 2008]

Protein in Rhodobacter capsulatus: studied in [Gerjets 2008, Lee 2003, Armstrong 1990, Armstrong 1989]
Substrates and products in Rhodobacter capsulatus: 1'-hydroxy-1-demethylspheroidene + reduced ferredoxin + O2 -> 1'-hydroxy-1-demethylspheroiden-2-one + oxidized ferredoxin + H2O (conversion rate: 28%) [Gerjets 2008]; 1'-hydroxyspheroidene + reduced ferredoxin + O2 -> 1'-hydroxyspheroiden-2-one + oxidized ferredoxin + H2O (conversion rate: 41%) [Gerjets 2008]; 2-hydroxyspheroidene + reduced ferredoxin + O2 -> spheroiden-2-one + oxidized ferredoxin + H2O [Gerjets 2008]; spheroidene + reduced ferredoxin + O2 -> spheroiden-2-one + oxidized ferredoxin + H2O (conversion rate: 36%) [Gerjets 2008]; spirilloxanthin + 2 reduced ferredoxin + 2 O2 -> 2,2'-dioxosprilloxanthin + 2 oxidized ferredoxin + 2 H2O (conversion rate: 41%) [Gerjets 2008]; spirilloxanthin + reduced ferredoxin + O2 -> 2-oxospirilloxanthin + oxidized ferredoxin + H2O (conversion rate: 59%) [Gerjets 2008]
KM in Rhodobacter capsulatus: 0.0101 mM for 1'-hydroxyspheroidene (pH 7.8, 28°C) [Gerjets 2008]; 0.0136 mM for spirilloxanthin (pH 7.8, 28°C, formation of 2,2'-diketospririlloxanthin) [Gerjets 2008]; 0.0169 mM for spirilloxanthin (pH 7.8, 28°C, formation of 2-ketospririlloxanthin) [Gerjets 2008]; 0.0191 mM for spheroidene (pH 7.8, 28°C) [Gerjets 2008]
Function in Rhodobacter capsulatus: malfunction (a Tn5.7 mutation in the 3' region of the crtA yields a bacteriochllorophyll-minus phenotype, while a 5'-insertion affects only carotenoid biosynthesis) [Armstrong 1990]
Subunits in Rhodobacter capsulatus: x * 32000, SDS-PAGE [Gerjets 2008]; x * 65000, calculated from sequence [Armstrong 1989]
Molecular weight in Rhodobacter capsulatus: 32000 Da (x * 32000, SDS-PAGE) [Gerjets 2008]; 65000 Da (x * 65000, calculated from sequence) [Armstrong 1989]
pH optimum in Rhodobacter capsulatus: 7.8 (assay at) [Gerjets 2008]
Temperature optimum in Rhodobacter capsulatus: 28 °C (assay at) [Gerjets 2008]
Cloning in Rhodobacter capsulatus: expression in Escherichia coli [Gerjets 2008]; expression in Escherichia coli. Coexpression of CrtA with acyclic C40 carotenoid pathways can introduce a keto group at the C(2,2') position of unnatural substrates that do not exhibit a C(3,4) double bond. The complete conversion of tetradehydrolycopene to phillipsiaxanthin observed suggests it is a favorable substrate for CrtA activity when compared to the incomplete conversion of lycopene to lycopene-2-one in the presence of CrtA [Lee 2003]
Names used in Rhodobacter capsulatus: acyclic carotenoid 2-ketolase [Gerjets 2008]; CrtA [Gerjets 2008, Lee 2003, Armstrong 1989]

Protein in Cereibacter sphaeroides: studied in [Lee 2010]
Reaction and mechanism in Cereibacter sphaeroides: spheroidene + 4 reduced ferredoxin [iron-sulfur] cluster + 2 O2 = spheroiden-2-one + 4 oxidized ferredoxin [iron-sulfur] cluster + 3 H2O ((1)) [Lee 2010]
Substrates and products in Cereibacter sphaeroides: 3,4,3',4'-tetradehydrolycopene + reduced ferredoxin + O2 -> 1,1'-dihydroxy-3,4,3',4'-tetradehydrolycopen-2-one + oxidized ferredoxin + H2O [Lee 2010]; 3,4,3',4'-tetradehydrolycopene + reduced ferredoxin + O2 -> 1-hydroxy-3,4,3',4'-tetradehydrolycopen-2-one + oxidized ferredoxin + H2O [Lee 2010]; 3,4-didehydrolycopene + reduced ferredoxin + O2 -> 1-hydroxy-3,4-didehydrolycopen-2-one + oxidized ferredoxin + H2O [Lee 2010]
Cofactors in Cereibacter sphaeroides: heme (CrtA has a 5-coordinated heme at its active site) [Lee 2010]
Cloning in Cereibacter sphaeroides: expression in Escherichia coli [Lee 2010]
Names used in Cereibacter sphaeroides: CrtA [Lee 2010]

Protein in Rhodovulum sulfidophilum: studied in [Maeda 2006, Maeda 2005]
Natural substrates and products in Rhodovulum sulfidophilum: spheroidene + reduced ferredoxin + O2 -> spheroiden-2-one + oxidized ferredoxin + H2O (conversion rate: 36%) [Maeda 2005]
Function in Rhodovulum sulfidophilum: malfunction (crtA-deleted mutants of Rhodovulum sulfidophilum did not produce spheroiden-2-one and 1-demethylspheroidenone. The ratio of demethylspheroidene to spheroidene increased with exposure to light) [Maeda 2005]
Application in Rhodovulum sulfidophilum: analysis (construction of a simple and cost-effective sensor independent from specific reagents and instruments for monitoring qualities of marine aquacultural fields. A sensor strain consisting of a crtA deleted host strain of Rhodovulum sulfidophilum, in which the CrtA gene is reintroduced downstream of the promoter for the dimethyl sulfide dehydrogenase (Ddh) gene cluster, is constructed to detect dimethyl sulfide in the nursery of lavers based on the conversion of the carotenoid colors) [Maeda 2006]
Names used in Rhodovulum sulfidophilum: CrtA [Maeda 2005]

References:
[Lee 2010] Lee, P.C.; Holtzapple, E.; Schmidt-Dannert, C. Novel activity of Rhodobacter sphaeroides spheroidene monooxygenase CrtA expressed in Escherichia coli (2010), Appl. Environ. Microbiol., 76, 7328-7331.
[Maeda 2006] Maeda, I.; Yamashiro, H.; Yoshioka, D.; Onodera, M.; Ueda, S.; Kawase, M.; Miyasaka, H.; Yagi, K. Colorimetric dimethyl sulfide sensor using Rhodovulum sulfidophilum cells based on intrinsic pigment conversion by CrtA (2006), Appl. Microbiol. Biotechnol., 70, 397-402.
[Pinta 2003] Pinta, V.; Ouchane, S.; Picaud, M.; Takaichi, S.; Astier, C.; Reiss-Husson, F. Characterization of unusual hydroxy- and ketocarotenoids in Rubrivivax gelatinosus: involvement of enzyme CrtF or CrtA (2003), Arch. Microbiol., 179, 354-362.
[Gerjets 2008] Gerjets, T.; Steiger, S.; Sandmann, G. Catalytic properties of the expressed acyclic carotenoid 2-ketolases from Rhodobacter capsulatus and Rubrivivax gelatinosus (2008), Biochim. Biophys. Acta, 1791, 125-131.
[Lee 2003] Lee, P.C.; Momen, A.Z.; Mijts, B.N.; Schmidt-Dannert, C. Biosynthesis of structurally novel carotenoids in Escherichia coli (2003), Chem. Biol., 10, 453-462.
[Maeda 2005] Maeda, I.; Yamashiro, H.; Yoshioka, D Onodera, M.; Ueda, S.; Miyasaka, H.; Umeda, F.; Kawase, M.; Takaichi, S.; Yagi, K.: Unusual accumulation of demethylspheroidene in anaerobic-phototrophic growth of crtA-deleted mutants of Rhodovulum sulfidophilum (2005), Curr. Microbiol., 51, 193-197.
[Armstrong 1990] Armstrong, G.A.; Schmidt, A.; Sandmann, G.; Hearst, J.E. Genetic and biochemical characterization of carotenoid biosynthesis mutants of Rhodobacter capsulatus (1990), J. Biol. Chem., 265, 8329-8338.
[Armstrong 1989] Armstrong, G.A.; Alberti, M.; Leach, F.; Hearst, J.E. Nucleotide sequence, organization, and nature of the protein products of the carotenoid biosynthesis gene cluster of Rhodobacter capsulatus (1989), Mol. Gen. Genet., 216, 254-268.